EC 2.4.1.178: hydroxymandelonitrile glucosyltransferase

Reaction catalysed:
- 4-hydroxymandelonitrile + UDP-alpha-D-glucose = taxiphyllin + UDP + H(+)
Other names: cyanohydrin glucosyltransferase
Comments:
- 3,4-Dihydroxymandelonitrile can also act as acceptor.
Class: Transferases (EC 2.-.-.-) > Glycosyltransferases (EC 2.4.-.-) > Hexosyltransferases (EC 2.4.1.-)
Rhea reactions: 4-hydroxymandelonitrile + UDP-alpha-D-glucose = taxiphyllin + UDP + H(+) (RHEA:15961)
